Organism: Homo sapiens
Source: CollecTRI2
Regulator class: DNA-binding transcription factor
Content: signed links from curated resources and from text mining of abstracts (ExTRI2); counts in brackets are statements of an increase or a decrease

Activated targets (4):
- NCAM1 (neural cell adhesion molecule 1): GEREDB; PMID 16061812
- NEUROG1 (neurogenin 1): GEREDB; PMID 16061812
- NEUROG2 (neurogenin 2): ExTRI2; PMID 23679989
- SOX2 (SRY-box transcription factor 2): ExTRI2; PMID 37744275

Repressed targets (1):
- ASCL1 (achaete-scute family bHLH transcription factor 1): ExTRI2; PMID 23679989

Targets with no sign in the literature, given a positive sign by the database's default rules (1):
- CDKN2A (cyclin dependent kinase inhibitor 2A): HTRI; PMID 19340300

Regulator: DMRTA1 (DMRT like family A1)
